Biosynthesis of desmethylbassianin in Beauveria bassiana

Organism: Beauveria bassiana (NCBI taxon 176275)
Biosynthetic class: NRPS, Type I; PKS, Iterative type I
Locus: HM243222.1. Evidence linking the locus to the compound: Heterologous expression
Annotation: completeness complete, quality questionable.

Compounds
- desmethylbassianin: C22H23NO5, 381.1576 Da; SMILES OC1=CC=C(C2=CN(O)C(C(C(/C=C/C=C/C=C/[C@H](C)CC)=O)=C2O)=O)C=C1; database ids pubchem:91820224

Assembly line
Module 1 on dmbS (PKS modular): ketosynthase - acyltransferase - dehydratase - methyltransferase - enoylreductase - ketoreductase - ACP. iterative
Module 2 on dmbS (NRPS type1): condensation - adenylation selecting tyrosine [Structure-based inference]. inactive

Genes, in cluster order
- ADN43681.1: hypothetical protein
- dmbA (ADN43682.1): P450. role: tailoring (shown by other in vivo study); domains p450
- dmbB (ADN43683.1): P450. role: tailoring (shown by other in vivo study); domains p450
- dmbC (ADN43684.1): ER. role: scaffold biosynthesis (shown by other in vivo study); domain order PKS_ER
- dmbS (ADN43685.1): PKS-NRPS. role: scaffold biosynthesis (shown by other in vivo study); domain order PKS_KS(Iterative-KS) - PKS_AT - PKS_DH - cMT - PKS_KR - PKS_PP - Condensation_LCL - AMP-binding - PP-binding - TD

References: PMID 21899331